# Retinal dystrophy with inner retinal dysfunction and ganglion cell abnormalities
KEGG disease H02288
Category: Nervous system disease

Retinal dystrophy with inner retinal dysfunction and ganglion cell abnormalities (RDGCA) is an autosomal dominant retinal dystrophy with progressive loss of vision. It has been suggested that a missense mutation in ITM2B causes RDGCA.

[Genes]
ITM2B (integral membrane protein 2B)

[Classification]
Human diseases in ICD-11 classification > 09 Diseases of the visual system > Disorders of the eyeball posterior segment > Disorders of the retina > 9B70  Inherited retinal dystrophies

[Cross-references]
ICD-11: 9B70
OMIM: 616079

[References]
Audo I et al. The familial dementia gene revisited: a missense mutation revealed by whole-exome sequencing identifies ITM2B as a candidate gene underlying a novel autosomal dominant retinal dystrophy in a large family. Hum Mol Genet 23:491-501 (2014) doi:10.1093/hmg/ddt439
